# XylR - Lactobacillaceae

Organism: Lactobacillaceae
Source: RegPrecise 3
Regulator type: Transcription factor
Regulation mode: repressor
Genomes: Leuconostoc mesenteroides subsp. mesenteroides ATCC 8293 (3 genes); Pediococcus pentosaceus ATCC 25745 (5 genes); Lactobacillus fermentum IFO 3956 (5 genes); Lactobacillus brevis ATCC 367 (11 genes)
Most common sites: GTTGGTTGGTGTAACCAACTATG, GTTAGTTGGTTGCGTAAATAAAC, GTTGGTTGCGTAAATAAACTAAC, GTTTGTAAATAGAACTAACAAAC, GTTTGTTAGTTCTATTTACAAAC, GTTAGTTGTTTTAAAAAACCAAT

Regulated gene orthologs, most conserved first:
- xylA (Xylose isomerase (EC 5.3.1.5)): 4 of 4 genomes (LEUM_0130, PEPE_0187, LAF_0402, LVIS_0183)
- xylB (Xylulose kinase (EC 2.7.1.17)): 4 of 4 genomes (LEUM_0131, PEPE_0188, LAF_0403, LVIS_0184)
- xylT (D-xylose proton-symporter XylT): 3 of 4 genomes (LEUM_0128, LAF_0401, LVIS_0186)
- xynT (Xyloside transporter XynT): 2 of 4 genomes (PEPE_0185, LVIS_0463)
- xylR (Xylose repressor XylR, ROK family): 2 of 4 genomes (PEPE_0186, LVIS_0464)
- xylS (Alpha-xylosidase (EC 3.2.1.-)): 2 of 4 genomes (PEPE_0184, LVIS_0462)
- xynB2 (Beta-xylosidase (EC 3.2.1.37)): 1 of 4 genomes (LAF_0405)
- xynT3 (Xyloside transporter XynT): 1 of 4 genomes (LAF_0406)
- xynT2 (Xyloside transporter XynT): 1 of 4 genomes (LVIS_2286)
- xynB (Beta-xylosidase): 1 of 4 genomes (LVIS_2285)

Biological process: Xylose utilization
Effector: Xylose
Regulator family: ROK
